MNXR184644: reaction in the MetaNetX namespace

Reaction: UDP (MNXM1102128) + H(+) (MNXM1) + GlcNAc-b2-O-D-mannosyl-Protein (MNXM744389) = UDP-N-acetyl-alpha-D-glucosamine (MNXM1104529) + O-D-MANNOSYL-PROTEIN (MNXM588346)
Mass and charge balanced.
EC numbers: 2.4.1.M30

The same reaction in each source database:
- ModelSEED rxn42496: UDP-N-acetylglucosamine + O-D-MANNOSYL-PROTEIN = UDP + GlcNAc-b2-O-D-mannosyl-Protein
